Crp regulon
Bacteroides uniformis ATCC 8492, RegPrecise 3

Regulator family: CRP
Regulator locus tag: BACUNI_04721
Regulog: Crp - Bacteroidaceae
Regulator type: Transcription factor
Regulation mode: activator
Size: 30 genes in 12 operons
Method: comparative genomics reconstruction; positions are relative to the first gene's start codon

Regulated operons:
Operon PF00722-PF02836-PF00933
  Site: ACTTATGTTGTAAAATATATAT at -26 (score 5.1)
  PF00722 (BACUNI_01486): Glycoside hydrolase, family 16
  PF02836 (BACUNI_01485): Glycoside hydrolase, family 2
  PF00933 (BACUNI_01484): Glycoside hydrolase, family 3
Operon susC_Crp-3-susD_Crp-3-BACCELL_03482
  Site: TTTTGTGTTATATAACATGTTG at -225 (score 5)
  susC_Crp-3 (BACUNI_01489): TonB-dependent outer membrane transporter of oligosaccharides
  susD_Crp-3 (BACUNI_01488): Outer membrane polysaccharide binding protein for oligosaccharides
  BACCELL_03482 (BACUNI_01487): Galactose-binding domain-like
Operon BACUNI_03316
  Site: TTTTGTGTTATAAAACATATAC at -125 (score 5.7)
  BACUNI_03316: hypothetical protein
Operon pflB-pflA
  Site: TTTTATGCTGTTCAACATAAAA at -117 (score 6.2)
  pflB (BACUNI_04526): Pyruvate formate-lyase (EC 2.3.1.54)
  pflA (BACUNI_04527): Pyruvate formate-lyase activating enzyme (EC 1.97.1.4)
Operon crp
  Site: ATTTGTGCTGTATAACACAGTT at -33 (score 4.7)
  crp (BACUNI_04721): transcriptional regulator, Crp/Fnr family
Operon serB
  Site: TTTTATGTTATTTAGCATAAAT at -75 (score 6.2)
  serB (BACUNI_00649): Phosphoserine phosphatase (EC 3.1.3.3)
Operon xylD-GH97
  Site: GTATATGTTACACAACATATAC at -91 (score 5.5)
  xylD (BACUNI_03327): Endo-1,4-beta-xylanase D
  GH97 (BACUNI_03328): Alpha-glucosidase, glycoside hydrolase family 97
Operon xylR-xylB-xylA-xylE
  Site: AATAATGCTTTATAATATTATA at -92 (score 4.1)
  xylR (BACUNI_00695): Predicted regulator of xylose utilization, NrtR family
  xylB (BACUNI_00694): Xylulose kinase (EC 2.7.1.17)
  xylA (BACUNI_00693): Xylose isomerase (EC 5.3.1.5)
  xylE (BACUNI_00692): D-xylose proton-symporter XylE
Operon nupG
  Site: CAGCATGTTATATAACATAAAC at -245 (score 5)
  nupG (BACUNI_01546): Nucleoside permease NupG
Operon araM-araP-araR-araD-araA-araB
  Site: ACTTATGTTGCATAACATATAA at -48 (score 5.7)
  araM (BACUNI_01357): Aldose 1-epimerase (EC 5.1.3.3), L-arabinose mutarotase
  araP (BACUNI_01358): Predicted sodium-dependent arabinose transporter
  araR (BACUNI_01359): Predicted transcriptional regulator for arabinose utilization, NrtR family
  araD (BACUNI_01360): L-ribulose-5-phosphate 4-epimerase (EC 5.1.3.4)
  araA (BACUNI_01361): L-arabinose isomerase (EC 5.3.1.4)
  araB (BACUNI_01362): Ribulokinase (EC 2.7.1.16)
Operon PF01694-PF01694-PF03372-PF01432-secDF
  Sites: TAATATGTTACACAAAAGATAT at -230 (score 5); TTTTCTGTTATAGAACAGAATT at -97 (score 5.8)
  PF01694 (BACUNI_03999): Peptidase S54, rhomboid domain
  PF01694 (BACUNI_04000): Peptidase S54, rhomboid domain
  PF03372 (BACUNI_04001): Endonuclease/exonuclease/phosphatase
  PF01432 (BACUNI_04002): Peptidase M3A/M3B, thimet/oligopeptidase F
  secDF (BACUNI_04003): Preprotein translocase subunits SecD-SecF
Operon PF09719
  Site: TAACGTGTTGTATAACATAAAT at -105 (score 5.3)
  PF09719 (BACUNI_02281): Putative redox-active protein (C_GCAxxG_C_C)
